Escherichia coli K-12 MG1655: enzymatic reactions outside pathways, EC 7.1

Source: EcoCyc

Reactions:
- a menaquinol + 2 oxidized  c-type cytochrome [out] + 2 H+ [in] => a menaquinone + 2 reduced c-type cytochrome [out] + 4 H+ [out] (EC 7.1.1.8; RXN-14107; location: inner membrane (sensu Gram-negative Bacteria))
   enzyme: quinol—cytochrome-c reductase, encoded by napC (b2202)
